Relations of Homo sapiens ST8SIA1 in HumanCyc, through Pathway Commons
The pairs below are inferred automatically from reactions and complexes. Any citations are for those, not for the pair itself.

ST8SIA1 catalyses a step that follows the step catalysed by CMAS [PMID 1606358, 7937974, 8058740, 8195250, 8631981, 8706663].
ST8SIA1 catalyses a step that precedes the step catalysed by CMPK1 [PMID 1606358, 7937974, 8058740, 8195250, 8631981, 8706663 and 1 more]; CMPK2 [PMID 1606358, 7937974, 8058740, 8195250, 8631981, 8706663].
ST8SIA1 controls consumption of alpha-N-acetylneuraminyl-2,3-beta-D-galactosyl group [PMID 8195250]; beta-D-GalNAc-(1->4)-[alpha-Neu5Ac-(2->3)]-beta-D-Gal-(1->4)-beta-D-Glc-(1<->1')-Cer [PMID 7937974].
ST8SIA1 controls production of Ganglioside GD2 (d18:1/24:0) [PMID 7937974]; N-acetyl-alpha-neuraminyl-(2->8)-N-acetyl-alpha-neuraminyl-(2->3)-beta-D-galactosyl group [PMID 8195250].